RHEA:65592: 8-hydroxycasbene + reduced [NADPH--hemoprotein reductase] + O2 = 4,8-dihydroxycasbene + oxidized [NADPH--hemoprotein reductase] + H2O + H(+)

Left side:
- 8-hydroxycasbene: CHEBI:157600; formula C20H32O, charge 0; SMILES C/C1=C\[C@@H]2[C@H](CC/C(C)=C/CC(O)/C(C)=C/CC1)C2(C)C
- reduced [NADPH--hemoprotein reductase]: GENERIC:11964; reactive part FMNH2 (CHEBI:57618)
- O2 [dioxygen]: CHEBI:15379; formula O2, charge 0; SMILES O=O
Right side:
- 4,8-dihydroxycasbene: CHEBI:157601; formula C20H32O2, charge 0; SMILES C/C1=C\CC(O)/C(C)=C/CC(O)/C(C)=C/[C@@H]2[C@H](CC1)C2(C)C
- oxidized [NADPH--hemoprotein reductase]: GENERIC:11965; reactive part FMN (CHEBI:58210)
- H2O [water]: CHEBI:15377; formula H2O, charge 0; SMILES O
- H(+) [hydron]: CHEBI:15378; formula H, charge 1; SMILES [H+]
Reaction SMILES (left to right): [H][C@@]12/C=C(\C)CC/C=C(\C)C(O)C/C=C(\C)CC[C@]1([H])C2(C)C.CC1=C(C)C=C2C(=C1)NC1=C(NC(=O)NC1=O)N2C[C@H](O)[C@H](O)[C@H](O)COP(=O)([O-])[O-].O=O>>[H][C@@]12/C=C(\C)C(O)C/C=C(\C)C(O)C/C=C(\C)CC[C@]1([H])C2(C)C.CC1=C(C)C=C2C(=C1)/N=C1/C(=O)[N-]C(=O)N=C1N2C[C@H](O)[C@H](O)[C@H](O)COP(=O)([O-])[O-].[H]O[H].[H+]
Status: approved, chemically balanced.

Enzymes curated in Swiss-Prot (1 proteins, 1 organisms):
- Euphorbia lathyris (Caper spurge): CYP726A27, Cytochrome P450 726A27 (A0A161GJD5; physiological direction left-to-right; experimental; PMID:27506796)

Literature: PMID:27506796
